Organism: Bos taurus
Type: enzyme
General function: Involved in copper ion binding
Specific function: Binds heavy metals. Contains five zinc and one copper atoms per polypeptide chain and only a negligible amount of cadmium.

Associated metabolites:
Copper

Protein: Metallothionein-3 (gene MT3, UniProt P37359, BMDBP01923)